# Islr2
Organism: Mus musculus
Protein name: Immunoglobulin superfamily containing leucine-rich repeat protein 2

Ligands in cell-cell communication lists:
Lep (Leptin): listed by LIANA mouse consensus